MNXR161180: Phospholipid: diacylglycerol acyltransferase (16:1(9Z)/20:4(5Z,8Z,11Z,14Z)/20:4(5Z,8Z,11Z,14Z))

Reaction: 1,2-Diacyl-sn-glycerol(16:1(9Z)/20:4(5Z,8Z,11Z,14Z)) + Phosphatidylcholine(14:0/20:4(5Z,8Z,11Z,14Z)) = 1-14:0-2-lysophosphatidylcholine + Triacylglycerol (16:1(9Z)/20:4(5Z,8Z,11Z,14Z)/20:4(5Z,8Z,11Z,14Z))
Not balanced or not checked.

The same reaction in each source database:
- BiGG PLDAGAT_HDE_ARA_ARA_PC_1_c (Phospholipid: diacylglycerol acyltransferase (16:1(9Z)/20:4(5Z,8Z,11Z,14Z)/20:4(5Z,8Z,11Z,14Z))): 1-14:0-2-lysophosphatidylcholine + Triacylglycerol (16:1(9Z)/20:4(5Z,8Z,11Z,14Z)/20:4(5Z,8Z,11Z,14Z)) = Phosphatidylcholine(14:0/20:4(5Z,8Z,11Z,14Z)) + 1,2-Diacyl-sn-glycerol(16:1(9Z)/20:4(5Z,8Z,11Z,14Z))
